microRNA: hsa-miR-1233-3p
Species: Mus musculus
Database: miRTarBase
Content: experimentally tested microRNA to target interactions; genes are those of the organism named

Weak evidence from HITS-CLIP聽, PMID 24038734 (1):
Tnfrsf10b
